P2RY1 (purinergic receptor P2Y, G-protein coupled, 1)
Signalling relations curated in SPIKE. Organism: Homo sapiens.

Member of: Rhodopsin-delta (family)
Interacts with: NHERF1 [PMID 9671706]; ADORA1 (IP) [PMID 16713569]